MNXR144750: Lipid biosynthesis

Reaction: 1000 LIP (MNXM12116) = 43 lysophosphatidylglycerol (MNXM12150) + 189 Phosphatidylglycerol (MNXM725992) + 40 Glcbeta1->3acyl2Gro (MNXM726131) + 425 Cardiolipin (MNXM731150) + 303 a 1,2-diacyl-3-O-(beta-D-Glc-(1->6)-beta-D-Glc)-sn-glycerol (MNXM732841)
Not balanced or not checked.

The same reaction in each source database:
- ModelSEED rxn11298 (Lipid biosynthesis; rll_488): 18.9 Phosphatidylglycerol + 4 Glcbeta1->3acyl2Gro + 42.5 Cardiolipin + 30.3 Diglucosyl-diacylglycerol + 4.3 lysophosphatidylglycerol = 100 LIP
